Carotenoid biosynthetic pathway in C
The roles of specific xanthophylls in photoprotection. Krishna K. Niyogi, et al. Proc Natl Acad Sci U S A. 1997 Dec 9;94(25):14162-14167. PMC28450, F1

Carotenoid biosynthetic pathway in C. reinhardtii. The defects in xanthophyll metabolism in the npq1 and lor1 mutants are indicated.
